MNXR205396: reaction in the MetaNetX namespace

Reaction: (S)-carnitine + (9E)-octadecenoyl-CoA = CoA + (9E)-octadec-9-enoylcarnitine
Mass and charge balanced.

The same reaction in each source database:
- VMH HMR_2666: L-Carnitine + Elaidic acid => Coenzyme A + Elaidic carnitine
- VMH HMR_2668: L-Carnitine + Elaidic acid => Coenzyme A + Elaidic carnitine
- VMH HMR_2830: Coenzyme A + Elaidic carnitine => L-Carnitine + Elaidic acid
